Regulon: TPP regulon
Species: Deinococcus geothermalis DSM 11300
Database: RegPrecise 3
Biological process: Thiamine biosynthesis
Effector: Thiamine pyrophosphate
Regulator family: RF00059
Regulog: TPP - Deinococcus-Thermus
Regulator type: RNA regulatory element
Size: 8 genes in 2 operons
Method: comparative genomics reconstruction; positions are relative to the first gene's start codon

Regulated operons:
Operon thiC-thiE-thiS-thiG-thiO-thiD
  Element: GGGCAGTCACCAGGG... at -269 (score 60)
  thiC (Dgeo_1924): Thiamin biosynthesis protein ThiC
  thiE (Dgeo_1923): Thiamin-phosphate pyrophosphorylase (EC 2.5.1.3)
  thiS (Dgeo_1922): Sulfur carrier protein ThiS
  thiG (Dgeo_1921): Thiazole biosynthesis protein ThiG
  thiO (Dgeo_1920): Glycine oxidase ThiO (EC 1.4.3.19)
  thiD (Dgeo_1919): Phosphomethylpyrimidine kinase (EC 2.7.4.7)
Operon thiB-thiP
  Element: CGCGTCACCGGGGGT... at -170 (score 42.2)
  thiB (Dgeo_1933): Thiamin ABC transporter, substrate-binding component
  thiP (Dgeo_1934): Thiamin ABC transporter, permease protein
